sphing-4-enine + 2 S-adenosyl-L-methionine = N,N-dimethylsphing-4-enine + 2 S-adenosyl-L-homocysteine + 2 H(+)
Rhea reaction RHEA:70475

Left side:
- sphing-4-enine [sphingosine(1+)]: CHEBI:57756; formula C18H38NO2, charge 1; SMILES CCCCCCCCCCCCC/C=C/[C@@H](O)[C@@H]([NH3+])CO
- 2 x S-adenosyl-L-methionine [S-adenosyl-L-methionine zwitterion]: CHEBI:59789; formula C15H23N6O5S, charge 1; SMILES C[S+](CC[C@H]([NH3+])C(=O)[O-])C[C@H]1O[C@@H](n2cnc3c(N)ncnc32)[C@H](O)[C@@H]1O
Right side:
- N,N-dimethylsphing-4-enine [N,N-dimethylsphingosine(1+)]: CHEBI:189587; formula C20H42NO2, charge 1; SMILES CCCCCCCCCCCCC/C=C/[C@@H](O)[C@H](CO)[NH+](C)C
- 2 x S-adenosyl-L-homocysteine [S-adenosyl-L-homocysteine zwitterion]: CHEBI:57856; formula C14H20N6O5S, charge 0; SMILES Nc1ncnc2c1ncn2[C@@H]1O[C@H](CSCC[C@H]([NH3+])C(=O)[O-])[C@@H](O)[C@H]1O
- 2 x H(+) [hydron]: CHEBI:15378; formula H, charge 1; SMILES [H+]
Reaction SMILES (left to right): CCCCCCCCCCCCC/C=C/[C@@H](O)[C@@H]([NH3+])CO.C[S+](CC[C@H]([NH3+])C(=O)[O-])C[C@H]1O[C@@H](N2C=NC3=C2N=CN=C3N)[C@H](O)[C@@H]1O.C[S+](CC[C@H]([NH3+])C(=O)[O-])C[C@H]1O[C@@H](N2C=NC3=C2N=CN=C3N)[C@H](O)[C@@H]1O>>CCCCCCCCCCCCC/C=C/[C@@H](O)[C@H](CO)[NH+](C)C.NC1=NC=NC2=C1N=CN2[C@@H]1O[C@H](CSCC[C@H]([NH3+])C(=O)[O-])[C@@H](O)[C@H]1O.NC1=NC=NC2=C1N=CN2[C@@H]1O[C@H](CSCC[C@H]([NH3+])C(=O)[O-])[C@@H](O)[C@H]1O.[H+].[H+]
Status: approved, chemically balanced.

Literature: PMID:2686639
